MNXR206724: reaction in the MetaNetX namespace

Reaction: 11,15-cyclo-12,14-cycloperoxy-8-hydroperoxy-5Z,9E-eicosadienoic (MNXM1560412) = 11,15-cyclo-8,12,14-trihydroxy-(5Z,9E)-eicosadienoic acid (MNXM1560414) + H2O (WATER)
Not balanced or not checked.
Compounds:
- 11,15-cyclo-12,14-cycloperoxy-8-hydroperoxy-5Z,9E-eicosadienoic (MNXM1560412; vmhM:CE5926), C20H31O6, charge -1, SMILES CCCCC[C@H]1C2CC(OO2)[C@@H]1/C=C\C(C/C=C\CCCC(=O)[O-])OO
- 11,15-cyclo-8,12,14-trihydroxy-(5Z,9E)-eicosadienoic acid (MNXM1560414; vmhM:CE5929), C20H33O5, charge -1, SMILES CCCCC[C@H]1C(O)CC(O)[C@@H]1/C=C/C(O)C/C=C\CCCC(=O)[O-]
- H2O (WATER; mnx:WATER), H2O, charge 0, SMILES [H]O[H]

The same reaction in each source database:
- VMH RE3453C: 4 h + 11,15-cyclo-12,14-cycloperoxy-8-hydroperoxy-5Z,9E-eicosadienoic => Water + 11,15-cyclo-8,12,14-trihydroxy-(5Z,9E)-eicosadienoic acid
